A compound

Properties:
Formula: C17H31O18P
Exact mass: 554.1248
Mol weight: 554.39

Reactions:
UDP-D-xylose + 3-O-alpha-D-Mannopyranosyl-alpha-D-mannopyranose <=> UMP + this compound (R09642, EC 2.7.8.32)

The compound described above: 3-O-(6-O-alpha-D-Xylosylphospho-alpha-D-mannopyranosyl)-alpha-D-mannopyranose
KEGG compound C19774

Cross-references:
PubChem: 135626241
